Stabilizer of axonemal microtubules family
Organism: Homo sapiens
Source: HGNC, mainclass

Members (5):
SAXO1, SAXO2, SAXO3, SAXO4, SAXO5